Relations of Homo sapiens 1D-myo-inositol 1-phosphate(2-) in HumanCyc, through Pathway Commons
The pairs below are inferred automatically from reactions and complexes. Any citations are for those, not for the pair itself.

1D-myo-inositol 1-phosphate(2-) is used to produce myo-inositol [PMID 1377913, 2906139, 9322233].